chi,chi-carotene (cpd22956) in ModelSEED biochemistry

formula C40H48, charge 0, mass 528.0; SMILES CC(/C=C/C=C(C)/C=C/c1ccc(C)c(C)c1C)=C\C=C\C=C(C)\C=C\C=C(C)\C=C\c1ccc(C)c(C)c1C; InChIKey UKQDELXQDGFRFW-RIRRTMASSA-N

Synonyms: renierapurpurin

MetaCyc CPD-11457

Formed in:
- beta,chi-carotene => 4 H+ + chi,chi-carotene (rxn21002)
- 2 Acceptor + beta,chi-carotene <=> chi,chi-carotene + 2 Donor-H2 (rxn40876, EC 1.3.99.40)
Consumed in:
- H2O + chi,chi-carotene <=> 2 H+ + 18-hydroxy-chi,chi-carotene (rxn21004)
- O2 + chi,chi-carotene + Donor-H2 <=> H2O + Acceptor + 18-hydroxy-chi,chi-carotene (rxn44984, EC 1.14.99.M6)